Reaction: 5-phospho-alpha-D-ribose 1-diphosphate (MNXM1104453) + 3 H(+) (MNXM1) + dAMP (MNXM432) = alpha-D-ribofuranose 5-phosphate (MNXM1363910) + dATP (MNXM286)
Mass and charge balanced.

The same reaction in each source database:
- ModelSEED: ribose-5-phosphate + dATP = H+ + PRPP + dAMP

Names: ribose-phosphate pyrophosphokinase; rll_338

Source identifiers: ModelSEED rxn11267
MetaNetX MNXR152579
